EC 4.1.1.96: carboxynorspermidine decarboxylase (BRENDA)
BRENDA pathways: polyamine pathway
KEGG pathways: Arginine and proline metabolism
MetaCyc pathways: norspermidine biosynthesis; spermidine biosynthesis II

Protein in Vibrio alginolyticus: studied in [Nakao 1990, Yamamoto 1994]
Substrates and products in Vibrio alginolyticus: carboxynorspermidine -> bis(3-aminopropyl)amine + CO2 [Nakao 1990]; carboxyspermidine -> spermidine + CO2 (alternative substrate, is decarboxylated at almost the same rate as carboxynorspermidine) [Nakao 1990]; neither 2,3-diaminopropionic acid, 2,4-diaminobutyric acid, L-ornithine nor L-lysine show detectable substrate activity [Nakao 1990]; carboxynorspermidine => bis(3-aminopropyl)amine + CO2 [Yamamoto 1994]
Cofactors in Vibrio alginolyticus: pyridoxal 5'-phosphate (Km value is 0.0048 mM) [Nakao 1990]; pyridoxal 5'-phosphate (dependent on) [Yamamoto 1994]
Activators (+) in Vibrio alginolyticus: dithiothreitol (maximum stimulation of activity at more than 5 mM dithiothreitol) [Nakao 1990]
Inhibitors (-) in Vibrio alginolyticus: Fe2+ (82% inhibition at 1 mM) [Nakao 1990]; Fe3+ (88% inhibition at 1 mM) [Nakao 1990]; Mn2+ (50% inhibition at 1 mM) [Nakao 1990]; not inhibited by 2,3-diaminopropionic acid, 2,4-diaminobutyric acid, L-ornithine, L-lysine, Mg2+, Ca2+, Cu2+, Cu+, Na+ and K+ [Nakao 1990]; Zn2+ (23% inhibition at 1 mM) [Nakao 1990]
IC50 in Vibrio alginolyticus: 1 mM for Mn2+ (at pH 8.3 and 37°C) [Nakao 1990]
KM in Vibrio alginolyticus: 0.175 mM for carboxynorspermidine (at pH 8.3 and 37°C) [Nakao 1990]
Specific activity in Vibrio alginolyticus: 0.0077 µmol/min/mg (crude extract, at pH 8.3 and 37°C) [Nakao 1990]; 24.1 µmol/min/mg (after 3130fold purification, at pH 8.3 and 37°C) [Nakao 1990]; 0.023 µmol/min/mg (purified recombinant enzyme, in 20 mM Tris/HCl, pH 7.5, containing 1 mM dithiothreitol and 0.1 mM EDTA, at 37°C) [Yamamoto 1994]
Function in Vibrio alginolyticus: metabolism (carboxynorspermidine decarboxylase is acting as the last enzyme in norspermidine biosynthesis) [Yamamoto 1994]
Subunits in Vibrio alginolyticus: homodimer (2 * 43500, SDS-PAGE) [Nakao 1990]; x * 42008, calculated from amino acid sequence [Yamamoto 1994]; x * 43500, estimated from SDS-PAGE [Yamamoto 1994]
Molecular weight in Vibrio alginolyticus: 43500 Da (2 * 43500, SDS-PAGE) [Nakao 1990]; 86000 Da (gel filtration) [Nakao 1990]; 42008 Da (x * 42008, calculated from amino acid sequence) [Yamamoto 1994]; 43500 Da (x * 43500, estimated from SDS-PAGE) [Yamamoto 1994]
pH optimum in Vibrio alginolyticus: 8.3 [Nakao 1990]
pH range in Vibrio alginolyticus: 7.5-9 (57% and 72% of the maximum activity are observed at pH 7.5 and 9.0, respectively) [Nakao 1990]
Temperature optimum in Vibrio alginolyticus: 37 °C [Nakao 1990]
Temperature range in Vibrio alginolyticus: 20-55 °C (75% and 51% of the maximum activity remains at 30°C and 45°C, respectively, but the activity decreases rapidly at temperatures above 55°C or below 20°C) [Nakao 1990]
pI in Vibrio alginolyticus: 4.3 (isoelectric focusing) [Nakao 1990]
Stability in Vibrio alginolyticus: freezing and thawing the purified preparation results in almost complete loss of activity. A substantial loss of activity (about 20%) is observed when the enzyme is dialysed for 12 h or stored at 4°C for 2 days without addition of EDTA [Nakao 1990]
Storage in Vibrio alginolyticus: 4°C, at pH 7.5 in the presence of dithiothreitol, EDTA and NaN, at least one month, the enzyme remains stable [Nakao 1990]
Cloning in Vibrio alginolyticus: expressed in Escherichia coli HB101 cells [Yamamoto 1994]
Purification in Vibrio alginolyticus: ammonium sulfate precipitation, DEAE-Sepharose column chromatography, Sephacryl S-200 gel filtration, and hydroxyapatite column chromatography. The enzyme is greatly stabilized by the addition of both dithiothreitol and EDTA, but not pyridoxal 5'-phosphate, during purification [Nakao 1990]
Names used in Vibrio alginolyticus: C-NSPD decarboxylase [Nakao 1990]; CANS DC [Yamamoto 1994]; nspC [Yamamoto 1994]

Protein in Vibrio vulnificus: studied in [Lee 2009]
Substrates and products in Vibrio vulnificus: carboxynorspermidine -> bis(3-aminopropyl)amine + CO2 (carboxynorspermidine is the primary substrate and is decarboxylated 20fold more efficiently than carboxyspermidine) [Lee 2009]; carboxyspermidine -> spermidine + CO2 [Lee 2009]; L-ornithine -> ? (the enzyme also exhibits some activity with L-ornithine) [Lee 2009]; the enzyme exhibits no activity with L-arginine, L-lysine, and meso-diaminopimelate [Lee 2009]
Cofactors in Vibrio vulnificus: pyridoxal 5'-phosphate [Lee 2009]
KM in Vibrio vulnificus: 0.1 mM for carboxyspermidine (pH and temperature not specified in the publication) [Lee 2009]; 0.27 mM for carboxynorspermidine (pH and temperature not specified in the publication) [Lee 2009]
kcat in Vibrio vulnificus: 3.2 s-1 for carboxyspermidine (pH and temperature not specified in the publication) [Lee 2009]; 20.1 s-1 for carboxynorspermidine (pH and temperature not specified in the publication) [Lee 2009]
kcat/KM in Vibrio vulnificus: 3.2 mM-1 s-1 for carboxyspermidine (pH and temperature not specified in the publication) [Lee 2009]; 74 mM-1 s-1 for carboxynorspermidine (pH and temperature not specified in the publication) [Lee 2009]
Function in Vibrio vulnificus: metabolism (the CANSDH/CANSDC alternative polyamine biosynthetic pathway is able to synthesize both sym-norspermidine and spermidine) [Lee 2009]; physiological function (the enzyme is essential for biofilm formation) [Lee 2009]
Subunits in Vibrio vulnificus: x * about 45000, SDS-PAGE [Lee 2009]
Cloning in Vibrio vulnificus: expressed in Escherichia coli BL21(DE3) cells [Lee 2009]
Purification in Vibrio vulnificus: nitrilotriacetic acid affinity resin column chromatography [Lee 2009]
Names used in Vibrio vulnificus: CANSDC [Lee 2009]; carboxyspermidine decarboxylase [Lee 2009]; nspC [Lee 2009]; VC1623 [Lee 2009]

Protein in Campylobacter jejuni: studied in [Deng 2010]; NCTC11828 [Hanfrey 2011]
Natural substrates and products in Campylobacter jejuni: the Campylobacter jejuni enzyme is a carboxyspermidine decarboxylase and not a carboxynorspermidine decarboxylase in vivo and is essential for spermidine biosynthesis [Hanfrey 2011]
Substrates and products in Campylobacter jejuni: carboxynorspermidine -> bis(3-aminopropyl)amine + CO2 [Deng 2010]; carboxyspermidine -> spermidine + CO2 [Deng 2010]; carboxynorspermidine -> bis(3-aminopropyl)amine + CO2 (the enzyme has relatively equal preference for carboxynorspermidine and carboxyspermidine) [Hanfrey 2011]; carboxyspermidine -> spermidine + CO2 (the enzyme has relatively equal preference for carboxynorspermidine and carboxyspermidine) [Hanfrey 2011]
Cofactors in Campylobacter jejuni: pyridoxal 5'-phosphate [Deng 2010, Hanfrey 2011]
KM in Campylobacter jejuni: 2.1 mM for carboxynorspermidine (pH and temperature not specified in the publication) [Deng 2010]; 4.1 mM for carboxyspermidine (pH and temperature not specified in the publication) [Deng 2010]
kcat in Campylobacter jejuni: 0.24 s-1 for carboxyspermidine (pH and temperature not specified in the publication) [Deng 2010]; 0.58 s-1 for carboxynorspermidine (pH and temperature not specified in the publication) [Deng 2010]
Variants in Campylobacter jejuni: K184E (inactive) [Deng 2010]
Subunits in Campylobacter jejuni: homodimer (x-ray crystallography) [Deng 2010]
Crystal structure in Campylobacter jejuni: co-crystallized with 10 mM norspermidine, hanging drop vapor diffusion method, using 2.75 M ammonium sulfate, 0.1 M Bicine, pH 8.5 [Deng 2010]
Cloning in Campylobacter jejuni: expressed in Escherichia coli BL21(DE3) cells [Deng 2010]
Purification in Campylobacter jejuni: Ni2+ affinity column chromatography and gel filtration [Deng 2010]
Names used in Campylobacter jejuni: CANSDC [Deng 2010, Hanfrey 2011]

Protein in Agrobacterium tumefaciens: nspC (A9CG65) [Kim 2016, Wang 2016]
Function in Agrobacterium tumefaciens: physiological function (identification of a spermidine retroconversion activity in bacteria, producing diamine putrescine from triamine spermidine. When spermidine levels are pharmacologically decreased, synthesis of spermine from spermidine is induced via carboxyspermidine dehydrogenase and carboxyspermidine decarboxylase which produce spermidine from putrescine. A strain lacking carboxyspermidine decarboxylase activity accumulates carboxyspermidine, some putrescine and a small amount of homospermidine) [Kim 2016]; physiological function (a deletion mutant shows severe growth defects in minimal medium and a severe biofilm deficiency. Exogenous spermidine and norspermidine restore prototrophic growth for CASDC mutants, but only spermidine inhibits biofilm formation. The CASDC mutants accumulate homospermidine via a homospermidine synthase homologue) [Wang 2016]
Names used in Agrobacterium tumefaciens: nspC [Kim 2016]; Atu4169 [Wang 2016]; CasDC [Wang 2016]

Protein in Agrobacterium fabrum: nspC (A9CG65) [Wang 2016]
Natural substrates and products in Agrobacterium fabrum: carboxyspermidine -> spermidine + CO2 (the enzyme is involved in polyamine biosynthesis pathway) [Wang 2016]
Substrates and products in Agrobacterium fabrum: carboxyspermidine -> spermidine + CO2 [Wang 2016]
Function in Agrobacterium fabrum: malfunction (exogenous spermidine and norspermidine restore prototrophic growth for DELTA(CASDH) carboxynorspermidine synthase and DELTA(CASDC) carboxynorspermidine decarboxylase mutants) [Wang 2016]
Names used in Agrobacterium fabrum: CasDC [Wang 2016]

Protein in Bacteroides thetaiotaomicron: BT_0674 (Q8A9Z1) [Sakanaka 2016]
Substrates and products in Bacteroides thetaiotaomicron: carboxyspermidine -> spermidine + CO2 [Sakanaka 2016]
Function in Bacteroides thetaiotaomicron: physiological function (Deletion of the gene encoding carboxyspermidine decarboxylase results in the depletion of spermidine and loss of decarboxylase activity. The deletion strain also shows growth defects in polyamine-free growth medium) [Sakanaka 2016]
Names used in Bacteroides thetaiotaomicron: BT_0674 [Sakanaka 2016]; CasDC [Sakanaka 2016]

Protein in Vibrio alginolyticus ATCC 17749: studied in [Nakao 1990]
Substrates and products in Vibrio alginolyticus ATCC 17749: carboxynorspermidine -> bis(3-aminopropyl)amine + CO2 [Nakao 1990]; carboxyspermidine -> spermidine + CO2 (alternative substrate, is decarboxylated at almost the same rate as carboxynorspermidine) [Nakao 1990]; neither 2,3-diaminopropionic acid, 2,4-diaminobutyric acid, L-ornithine nor L-lysine show detectable substrate activity [Nakao 1990]

Protein in Agrobacterium fabrum C58: nspC (A9CG65) [Wang 2016]
Natural substrates and products in Agrobacterium fabrum C58: carboxyspermidine -> spermidine + CO2 (the enzyme is involved in polyamine biosynthesis pathway) [Wang 2016]
Substrates and products in Agrobacterium fabrum C58: carboxyspermidine -> spermidine + CO2 [Wang 2016]

Protein in Bacteroides thetaiotaomicron DSM 2079: BT_0674 (Q8A9Z1) [Sakanaka 2016]
Substrates and products in Bacteroides thetaiotaomicron DSM 2079: carboxyspermidine -> spermidine + CO2 [Sakanaka 2016]

Protein in Agrobacterium tumefaciens C58: nspC (A9CG65) [Kim 2016, Wang 2016]

References:
[Lee 2009] Lee, J.; Sperandio, V.; Frantz, D.E.; Longgood, J.; Camilli, A.; Phillips, M.A.; Michael, A.J. An alternative polyamine biosynthetic pathway is widespread in bacteria and essential for biofilm formation in Vibrio cholerae (2009), J. Biol. Chem., 284, 9899-9907.
[Deng 2010] Deng, X.; Lee, J.; Michael, A.J.; Tomchick, D.R.; Goldsmith, E.J.; Phillips, M.A. Evolution of substrate specificity within a diverse family of beta/alpha-barrel-fold basic amino acid decarboxylases: X-ray structure determination of enzymes with specificity for L-arginine and carboxynorspermidine (2010), J. Biol. Chem., 285, 25708-25719.
[Hanfrey 2011] Hanfrey, C.C.; Pearson, B.M.; Hazeldine, S.; Lee, J.; Gaskin, D.J.; Woster, P.M.; Phillips, M.A.; Michael, A.J. Alternative spermidine biosynthetic route is critical for growth of Campylobacter jejuni and is the dominant polyamine pathway in human gut microbiota (2011), J. Biol. Chem., 286, 43301-43312.
[Nakao 1990] Nakao, H.; Shinoda, S.; Yamamoto, S. Purification and properties of carboxynorspermidine decarboxylase, a novel enzyme involved in norspermidine biosynthesis, from Vibrio alginolyticus (1990), J. Gen. Microbiol., 136, 1699-1704.
[Yamamoto 1994] Yamamoto, S.; Sugahara, T.; Tougou, K.; Shinoda, S. Cloning and nucleotide sequence of the carboxynorspermidine decarboxylase gene from Vibrio alginolyticus (1994), Microbiology, 140, 3117-3124.
[Kim 2016] Kim, S.H.; Wang, Y.; Khomutov, M.; Khomutov, A.; Fuqua, C.; Michael, A.J. The essential role of spermidine in growth of Agrobacterium tumefaciens is determined by the 1,3-diaminopropane moiety (2016), ACS Chem. Biol., 11, 491-499 .
[Wang 2016] Wang, Y.; Kim, S.H.; Natarajan, R.; Heindl, J.E.; Bruger, E.L.; Waters, C.M.; Michael, A.J.; Fuqua, C. Spermidine inversely influences surface interactions and planktonic growth in Agrobacterium tumefaciens (2016), J. Bacteriol., 198, 2682-2691 .
[Sakanaka 2016] Sakanaka, M.; Sugiyama, Y.; Kitakata, A.; Katayama, T.; Kurihara, S. Carboxyspermidine decarboxylase of the prominent intestinal microbiota species Bacteroides thetaiotaomicron is required for spermidine biosynthesis and contributes to normal growth (2016), Amino Acids, 48, 2443-2451 .